Category: vesicle lumenal side
Organism: Homo sapiens
Source: Membranome, side

Members (32):
- ATP6AP1, CUZD1, EQTN, FAM151A, MALRD1, MPEG1, NPDC1, PAM, PCSK4, PTPRN2, RARRES1, RNF149, SPACA1, SPACA6, SYT1, SYT10, SYT11, SYT12, SYT13, SYT14, SYT2, SYT3, SYT4, SYT5, SYT6, SYT7, SYT8, SYT9, TMED2, TMEM52B, TMEM95, VOPP1